Left side:
- gamma-terpinene [γ-terpinene]: CHEBI:10577; formula C10H16, charge 0; SMILES CC1=CCC(C(C)C)=CC1
- 2 x reduced [NADPH--hemoprotein reductase]: GENERIC:11964; reactive part FMNH2 (CHEBI:57618)
- 2 x O2 [dioxygen]: CHEBI:15379; formula O2, charge 0; SMILES O=O
Right side:
- carvacrol: CHEBI:3440; formula C10H14O, charge 0; SMILES Cc1ccc(C(C)C)cc1O
- 2 x oxidized [NADPH--hemoprotein reductase]: GENERIC:11965; reactive part FMN (CHEBI:58210)
- 2 x H(+) [hydron]: CHEBI:15378; formula H, charge 1; SMILES [H+]
- 3 x H2O [water]: CHEBI:15377; formula H2O, charge 0; SMILES O
Reaction SMILES (left to right): CC1=CCC(C(C)C)=CC1.CC1=C(C)C=C2C(=C1)NC1=C(NC(=O)NC1=O)N2C[C@H](O)[C@H](O)[C@H](O)COP(=O)([O-])[O-].CC1=C(C)C=C2C(=C1)NC1=C(NC(=O)NC1=O)N2C[C@H](O)[C@H](O)[C@H](O)COP(=O)([O-])[O-].O=O.O=O>>CC1=C(O)C=C(C(C)C)C=C1.CC1=C(C)C=C2C(=C1)/N=C1/C(=O)[N-]C(=O)N=C1N2C[C@H](O)[C@H](O)[C@H](O)COP(=O)([O-])[O-].CC1=C(C)C=C2C(=C1)/N=C1/C(=O)[N-]C(=O)N=C1N2C[C@H](O)[C@H](O)[C@H](O)COP(=O)([O-])[O-].[H]O[H].[H]O[H].[H]O[H].[H+].[H+]
Status: approved, chemically balanced.

Enzymes curated in Swiss-Prot (6 proteins, 3 organisms):
- Origanum majorana (Sweet marjoram) (Majorana hortensis): CYP71D180, Cytochrome P450 71D180 (P0DO40; physiological direction left-to-right; experimental)
- Origanum vulgare (Wild marjoram): CYP71D178, Cytochrome P450 71D178 (P0DO35; physiological direction left-to-right; experimental); CYP71D180, Cytochrome P450 71D180 (P0DO39; physiological direction left-to-right; experimental); CYP71D181, Cytochrome P450 71D181 (P0DO41; physiological direction left-to-right; experimental)
- Thymus vulgaris (Thyme): CYP71D180, Cytochrome P450 71D180 (P0DO38; physiological direction left-to-right; experimental); CYP71D181, Cytochrome P450 71D181 (P0DO42; physiological direction left-to-right; experimental)

These participants make up RHEA:67404: gamma-terpinene + 2 reduced [NADPH--hemoprotein reductase] + 2 O2 = carvacrol + 2 oxidized [NADPH--hemoprotein reductase] + 3 H2O + 2 H(+)
Comment: Published in: C. Crocoll. (2010) Biosynthesis of the phenolic monoterpenes, thymol and carvacrol, by terpene synthases and cytochrome P450s in oregano and thyme. PhD Thesis. Friedrich-Schiller-Universitat, Jena, Germany
